Curated chemical-gene interactions, Comparative Toxicogenomics Database
Organism: Mus musculus

Effects on cell and tissue processes:
- the compound affects aerobic respiration, in Keratinocytes, Cell Line (PMID 40342924)

Compound: Disperse Blue 1 (MeSH C048853)
